Subunit: TNFSF13B
Organism: Homo sapiens

Complexes listed under this subunit:
TNFRSF17 x8, TNFSF13B x10 [PDB; PDB:1oqd]
TNFRSF13C x8, TNFSF13B x10 [PDB; PDB:8zuj, PDB:3v56, PDB:4v46, PDB:1oqe]
TALL1 homo-oligomer complex: TNFSF13B x10 [CORUM, PDB; PMID 14749821; PDB:1kd7, PDB:4zch, PDB:1kxg, PDB:6fxn, PDB:1osg, PDB:1jh5]